Organism: Homo sapiens

Steps:

Step 1: Phosphorylation
Reaction: ITP + ADP <=> IDP + ATP
Takes place in: cell
Catalysed by: NME7 | NME3 | NME1 | NME5 | NME6 | NME4 | NME2

Members (7): NME1, NME2, NME3, NME4, NME5, NME6, NME7

Pathway: ATP + IDP = ADP + ITP ( Purine nucleotides and Nucleosides metabolism )
INOH (Pathway Commons 12) MI0030871